CCDC68: innate immunity interactions
Curated in InnateDB. Organism: Homo sapiens.

- EPHB4 interacts with CCDC68 (physical association; CCDC68 dna). chromatin immunoprecipitation assay, epithelial cell, prostate cancer cell line, PMID 25724901